Regulation of endocytosis enabled by tpte Drer
GO-CAM causal activity model. Organism: Danio rerio.

Activities:
1. activity of tpte [mutant phenotype: PMID 36088390]
   is causally upstream of or within regulation of endocytosis [mutant phenotype: PMID 36088390]

Gene products: tpte